Tetrahydrofolylpolyglutamate biosynthesis in Halobacterium salinarum (strain ATCC 700922 / JCM 11081 / NRC-1) (Halobacterium halobium)

Class: Cofactor biosynthesis

Member: Probable bifunctional folylpolyglutamate synthase/dihydropteroate synthase, gene folP (VNG_0412G), UniProt Q9HS44, EC 6.3.2.17, 2.5.1.15
  (6S)-5,6,7,8-tetrahydrofolyl-(gamma-L-Glu)(n) + L-glutamate + ATP = (6S)-5,6,7,8-tetrahydrofolyl-(gamma-L-Glu)(n+1) + ADP + phosphate + H(+) [RHEA:10580]
  (7,8-dihydropterin-6-yl)methyl diphosphate + 4-aminobenzoate = 7,8-dihydropteroate + diphosphate [RHEA:19949]
  Cofactors: Mg(2+)
